TBC1 domain family member 23
KEGG ortholog K22555
Symbol: TBC1D23

## Diseases
Pontocerebellar hypoplasia (H00897)

## Functional classification
KEGG Orthology (KO) > Brite Hierarchies > Protein families: genetic information processing > Membrane trafficking
Membrane trafficking > Endosome - Golgi transport > Rab GTPases and associated proteins > Rab associated proteins

## Genes in model organisms
Homo sapiens (human): TBC1D23
Mus musculus (house mouse): Tbc1d23
Drosophila melanogaster (fruit fly): TBC1D23
Caenorhabditis elegans (nematode): tbc-1
Rattus norvegicus (rat): Tbc1d23
Danio rerio (zebrafish): tbc1d23

## References
Shin JJH et al. TBC1D23 is a bridging factor for endosomal vesicle capture by golgins at the trans-Golgi. Nat Cell Biol 19:1424-1432 (2017) PMID:29084197
